hTERT promotes gastric intestinal metaplasia by upregulating CDX2 via NFKB signaling pathway
hTERT promotes gastric intestinal metaplasia by upregulating CDX2 via NF-κB signaling pathway. Bai-Jun Chen, et al. Oncotarget. 2017 Apr 18;8(16):26969-26978. PMC5432311, F6

Direct manner: hTERT binds with p50 to increase CDX2 expression at the promoter level. Indirect manner: hTERT binds with p65 to improve the expression of KLF4, which activates the CDX2 promoter.

Possible Homo sapiens genes, matched automatically to the figure's text: CD40, ARHGEF7, ASCC1, H3P40, RELA, SYT1, GORASP1, WNK1, CDX2, KLF4
